Curated chemical-gene interactions, Comparative Toxicogenomics Database (part 2 of 2)
Organism: Rattus norvegicus

- Selenomethionine inhibits the reaction [the compound results in decreased calcium-dependent ATPase activity], in Myocytes, Cardiac, Cells, Cultured (PMID 29454614)
- the compound results in decreased calcium-dependent ATPase activity, in Myocytes, Cardiac, Cells, Cultured (PMID 29454614)
- [Selenium deficiency co-treated with the compound] affects carbohydrate metabolic process, in Heart (PMID 38796086)
- [[Selenium deficiency co-treated with the compound] affects carbohydrate metabolic process] which results in decreased abundance of mannose-6-phosphate, in Heart (PMID 38796086)
- [[Selenium deficiency co-treated with the compound] affects carbohydrate metabolic process] which results in increased abundance of Isomaltose, in Heart (PMID 38796086)
- [[Selenium deficiency co-treated with the compound] affects carbohydrate metabolic process] which results in increased abundance of Maltose, in Heart (PMID 38796086)
- [Selenium deficiency co-treated with the compound] affects carboxylic acid metabolic process, in Heart (PMID 38796086)
- [[Selenium deficiency co-treated with the compound] affects carboxylic acid metabolic process] which results in decreased abundance of azelaic acid, in Heart (PMID 38796086)
- DDIT3 protein affects the reaction [the compound results in increased cell death], in Myocytes, Cardiac, Cells, Cultured (PMID 29454614)
- Selenomethionine inhibits the reaction [the compound results in increased cell death], in Myocytes, Cardiac, Cells, Cultured (PMID 29454614)
- the compound results in increased cell death, in Myocytes, Cardiac, Cells, Cultured (PMID 29454614)
- DDIT3 protein affects the reaction [the compound results in decreased cell growth], in Myocytes, Cardiac, Cells, Cultured (PMID 29454614)
- Selenomethionine inhibits the reaction [the compound results in decreased cell growth], in Myocytes, Cardiac, Cells, Cultured (PMID 29454614)
- the compound results in decreased cell growth, in Myocytes, Cardiac, Cells, Cultured (PMID 29454614)
- the compound results in decreased cell population proliferation, in Granulosa Cells, Cells, Cultured (PMID 25542145)
- Decitabine promotes the reaction [the compound results in decreased cellular metabolic process], in Liver, Cell Line (PMID 31279042)
- [deoxynivalenol co-treated with the compound] affects cellular metabolic process, in Chondrocytes, Cell Line (PMID 30251759)
- the compound affects cellular metabolic process, in Chondrocytes, Cell Line (PMID 30251759)
- the compound results in decreased cellular metabolic process, in Liver, Cell Line (PMID 31279042)
- the compound results in increased cellular response to DNA damage stimulus, in Pituitary Gland, Cell Line (PMID 29870751)
- Ascorbic Acid inhibits the reaction [the compound results in increased cellular response to mycotoxin], in Heart, Muscle Cells, Cells, Cultured, Mitochondria (PMID 23719927)
- CAT protein inhibits the reaction [the compound results in increased cellular response to mycotoxin], in Heart, Muscle Cells, Cells, Cultured, Mitochondria (PMID 23719927)
- the compound results in increased cellular response to mycotoxin, in Heart, Muscle Cells, Cells, Cultured, Mitochondria (PMID 23719927)
- [the compound co-treated with Selenium deficiency] results in increased collagen fibril organization, in Myocardium (PMID 38796086)
- [Selenium deficiency co-treated with the compound] affects cytidine metabolic process, in Heart (PMID 38796086)
- [[Selenium deficiency co-treated with the compound] affects cytidine metabolic process] which results in decreased abundance of 5-methylcytidine, in Heart (PMID 38796086)
- [Selenium deficiency co-treated with the compound] affects cytosine metabolic process, in Heart (PMID 38796086)
- [[Selenium deficiency co-treated with the compound] affects cytosine metabolic process] which results in decreased abundance of Cytosine, in Heart (PMID 38796086)
- the compound affects developmental process involved in reproduction, in Vagina (PMID 26847343)
- the compound results in decreased extracellular matrix organization, in Cartilage, Articular (PMID 35213812)
- the compound affects female genitalia development, in Genitalia, Female (PMID 26847343)
- Selenomethionine inhibits the reaction [the compound results in decreased glutathione biosynthetic process], in Myocytes, Cardiac, Cells, Cultured (PMID 29454614)
- the compound results in decreased glutathione biosynthetic process, in Myocytes, Cardiac, Cells, Cultured (PMID 29454614)
- the compound results in decreased glutathione biosynthetic process, in Pituitary Gland, Cell Line (PMID 29870751)
- [Selenium deficiency co-treated with the compound] affects heterocycle metabolic process, in Heart (PMID 38796086)
- [[Selenium deficiency co-treated with the compound] affects heterocycle metabolic process] which results in decreased abundance of Hydroxyindoleacetic Acid, in Heart (PMID 38796086)
- [[Selenium deficiency co-treated with the compound] affects heterocycle metabolic process] which results in decreased abundance of Pyridoxal, in Heart (PMID 38796086)
- [[Selenium deficiency co-treated with the compound] affects heterocycle metabolic process] which results in decreased abundance of Thiamine, in Heart (PMID 38796086)
- [[Selenium deficiency co-treated with the compound] affects heterocycle metabolic process] which results in decreased abundance of Urocanic Acid, in Heart (PMID 38796086)
- [[Selenium deficiency co-treated with the compound] affects heterocycle metabolic process] which results in increased abundance of Thiamine Monophosphate, in Heart (PMID 38796086)
- [Selenium deficiency co-treated with the compound] affects hydrocarbon metabolic process, in Heart (PMID 38796086)
- [[Selenium deficiency co-treated with the compound] affects hydrocarbon metabolic process] which results in decreased abundance of garcinol, in Heart (PMID 38796086)
- [[Selenium deficiency co-treated with the compound] affects hydrocarbon metabolic process] which results in decreased abundance of grayanotoxin I, in Heart (PMID 38796086)
- the compound results in increased inflammatory response, in Liver (PMID 31279042)
- [the compound co-treated with Selenium deficiency] results in increased leukocyte migration involved in inflammatory response, in Myocardium (PMID 38796086)
- Selenomethionine inhibits the reaction [the compound results in increased lipid catabolic process], in Myocytes, Cardiac, Cells, Cultured (PMID 29454614)
- the compound results in increased lipid catabolic process, in Myocytes, Cardiac, Cells, Cultured (PMID 29454614)
- [Selenium deficiency co-treated with the compound] affects lipid metabolic process, in Heart (PMID 38796086)
- [[Selenium deficiency co-treated with the compound] affects lipid metabolic process] which results in increased abundance of cholesteryl sulfate, in Heart (PMID 38796086)
- [[Selenium deficiency co-treated with the compound] affects lipid metabolic process] which results in increased abundance of Myristic Acid, in Heart (PMID 38796086)
- GABPA promotes the reaction [the compound results in increased mitochondrial respiratory chain complex I assembly], in Pituitary Gland, Cell Line (PMID 36863559)
- [the compound co-treated with Selenium deficiency] affects mitochondrion organization, in Myocardium, Mitochondria (PMID 38796086)
- the compound results in decreased mitochondrion organization, in Pituitary Gland, Cell Line (PMID 29567467, 29870751)
- the compound results in increased NADH dehydrogenase (ubiquinone) activity, in Pituitary Gland, Cell Line, Mitochondria (PMID 29870751)
- the compound results in increased necrotic cell death, in Liver, Cell Line (PMID 31279042)
- the compound results in increased necrotic cell death, in Cartilage, Articular, Chondrocytes (PMID 39966150)
- 3-methyladenine promotes the reaction [the compound results in increased negative regulation of cell population proliferation], in Myocytes, Cardiac, Cells, Cultured (PMID 30629952)
- Selenium deficiency promotes the reaction [the compound results in increased negative regulation of cell population proliferation], in Myocytes, Cardiac, Cells, Cultured (PMID 30629952)
- Sirolimus inhibits the reaction [the compound results in increased negative regulation of cell population proliferation], in Myocytes, Cardiac, Cells, Cultured (PMID 30629952)
- the compound results in increased negative regulation of cell population proliferation, in Myocytes, Cardiac, Cells, Cultured (PMID 30629952)
- the compound results in increased negative regulation of mitotic cell cycle, in Pituitary Gland, Cell Line (PMID 29567467)
- [Selenium deficiency co-treated with the compound] affects nicotine metabolic process, in Heart (PMID 38796086)
- [[Selenium deficiency co-treated with the compound] affects nicotine metabolic process] which results in decreased abundance of Nicotine, in Heart (PMID 38796086)
- [[Selenium deficiency co-treated with arginylvaline] affects peptide metabolic process] which results in decreased abundance of the compound, in Heart (PMID 38796086)
- [Selenium deficiency co-treated with the compound] affects peptide metabolic process, in Heart (PMID 38796086)
- [[Selenium deficiency co-treated with the compound] affects peptide metabolic process] which results in decreased abundance of arginyl-glutamine, in Heart (PMID 38796086)
- [[Selenium deficiency co-treated with the compound] affects peptide metabolic process] which results in decreased abundance of histidylglycine, in Heart (PMID 38796086)
- [[Selenium deficiency co-treated with the compound] affects peptide metabolic process] which results in decreased abundance of lysylproline, in Heart (PMID 38796086)
- [[Selenium deficiency co-treated with the compound] affects peptide metabolic process] which results in decreased abundance of prolylarginine, in Heart (PMID 38796086)
- [[Selenium deficiency co-treated with the compound] affects peptide metabolic process] which results in increased abundance of valylleucine, in Heart (PMID 38796086)
- [Selenium deficiency co-treated with the compound] affects phospholipid metabolic process, in Heart (PMID 38796086)
- [[Selenium deficiency co-treated with the compound] affects phospholipid metabolic process] which results in increased abundance of 1,2-oleoylphosphatidylcholine, in Heart (PMID 38796086)
- [[Selenium deficiency co-treated with the compound] affects phospholipid metabolic process] which results in increased abundance of We 201, in Heart (PMID 38796086)
- 3-methyladenine promotes the reaction [the compound results in increased positive regulation of apoptotic process], in Myocytes, Cardiac, Cells, Cultured (PMID 30629952)
- PINK1 inhibits the reaction [the compound results in increased positive regulation of apoptotic process], in Pituitary Gland, Cell Line (PMID 36863559)
- Selenium deficiency promotes the reaction [the compound results in increased positive regulation of apoptotic process], in Myocytes, Cardiac, Cells, Cultured (PMID 30629952)
- Sirolimus inhibits the reaction [the compound results in increased positive regulation of apoptotic process], in Myocytes, Cardiac, Cells, Cultured (PMID 30629952)
- the compound results in increased positive regulation of apoptotic process, in Pituitary Gland (PMID 29413859)
- the compound results in increased positive regulation of apoptotic process, in Myocytes, Cardiac, Cells, Cultured (PMID 30629952)
- the compound results in increased positive regulation of apoptotic process, in Pituitary Gland, Cell Line (PMID 36863559)
- 3-methyladenine inhibits the reaction [the compound results in increased positive regulation of autophagy], in Myocytes, Cardiac, Cells, Cultured (PMID 30629952)
- ATG5 promotes the reaction [the compound results in increased positive regulation of autophagy], in Pituitary Gland, Cell Line (PMID 36863559)
- Selenium deficiency inhibits the reaction [the compound results in increased positive regulation of autophagy], in Myocytes, Cardiac, Cells, Cultured (PMID 30629952)
- Sirolimus promotes the reaction [the compound results in increased positive regulation of autophagy], in Myocytes, Cardiac, Cells, Cultured (PMID 30629952)
- the compound results in increased positive regulation of autophagy, in Cerebral Cortex (PMID 29413859)
- the compound results in increased positive regulation of autophagy, in Myocytes, Cardiac, Cells, Cultured (PMID 30629952)
- the compound results in increased positive regulation of autophagy, in Pituitary Gland, Cell Line (PMID 36863559)
- the compound results in increased positive regulation of behavioral fear response (PMID 29413859)
- the compound results in increased positive regulation of estradiol secretion, in Serum (PMID 26847343)
- ATG5 promotes the reaction [the compound results in increased positive regulation of mitophagy], in Pituitary Gland, Cell Line (PMID 36863559)
- PINK1 promotes the reaction [the compound results in increased positive regulation of mitophagy], in Pituitary Gland, Cell Line (PMID 36863559)
- the compound results in increased positive regulation of mitophagy, in Pituitary Gland, Anterior (PMID 29413859)
- the compound results in increased positive regulation of mitophagy, in Pituitary Gland, Cell Line (PMID 36863559)
- 3-methyladenine inhibits the reaction [the compound results in increased protein lipidation involved in autophagosome assembly], in Myocytes, Cardiac, Cells, Cultured (PMID 30629952)
- Selenium deficiency inhibits the reaction [the compound results in increased protein lipidation involved in autophagosome assembly], in Myocytes, Cardiac, Cells, Cultured (PMID 30629952)
- Sirolimus promotes the reaction [the compound results in increased protein lipidation involved in autophagosome assembly], in Myocytes, Cardiac, Cells, Cultured (PMID 30629952)
- the compound results in increased protein lipidation involved in autophagosome assembly, in Myocytes, Cardiac, Cells, Cultured (PMID 30629952)
- [Selenium deficiency co-treated with the compound] affects purine nucleoside metabolic process, in Heart (PMID 38796086)
- [[Selenium deficiency co-treated with the compound] affects purine nucleoside metabolic process] which results in decreased abundance of N-methyladenosine, in Heart (PMID 38796086)
- [[Selenium deficiency co-treated with the compound] affects purine nucleoside metabolic process] which results in increased abundance of Adenosine, in Heart (PMID 38796086)
- Selenomethionine inhibits the reaction [the compound results in increased reactive oxygen species biosynthetic process], in Myocytes, Cardiac, Cells, Cultured (PMID 29454614)
- the compound results in increased reactive oxygen species biosynthetic process, in Myocytes, Cardiac, Cells, Cultured (PMID 29454614)
- the compound results in increased reactive oxygen species biosynthetic process, in Pituitary Gland, Cell Line (PMID 29567467, 29870751)
- the compound affects regulation of mitochondrial membrane potential, in Pituitary Gland, Cell Line (PMID 29567467, 29870751)
- [Selenium deficiency co-treated with the compound] affects sphingosine metabolic process, in Heart (PMID 38796086)
- [[Selenium deficiency co-treated with the compound] affects sphingosine metabolic process] which results in increased abundance of N-palmitoylsphingosine, in Heart (PMID 38796086)
- [Selenium deficiency co-treated with the compound] affects steroid metabolic process, in Heart (PMID 38796086)
- [[Selenium deficiency co-treated with the compound] affects steroid metabolic process] which results in decreased abundance of 7-ketocholesterol, in Heart (PMID 38796086)
- [[Selenium deficiency co-treated with the compound] affects steroid metabolic process] which results in decreased abundance of Norethindrone Acetate, in Heart (PMID 38796086)
- [Selenium deficiency co-treated with the compound] affects sulfur compound metabolic process, in Heart (PMID 38796086)
- [[Selenium deficiency co-treated with the compound] affects sulfur compound metabolic process] which results in increased abundance of Pantetheine, in Heart (PMID 38796086)
- Selenomethionine inhibits the reaction [the compound results in decreased superoxide dismutase activity], in Myocytes, Cardiac, Cells, Cultured (PMID 29454614)
- the compound results in decreased superoxide dismutase activity, in Myocytes, Cardiac, Cells, Cultured (PMID 29454614)
- the compound results in increased superoxide dismutase activity, in Pituitary Gland, Cell Line (PMID 29870751)
- [Selenium deficiency co-treated with the compound] affects taurine metabolic process, in Heart (PMID 38796086)
- [[Selenium deficiency co-treated with the compound] affects taurine metabolic process] which results in increased abundance of Taurochenodeoxycholic Acid, in Heart (PMID 38796086)
- [Selenium deficiency co-treated with the compound] affects triethanolamine metabolic process, in Heart (PMID 38796086)
- [[Selenium deficiency co-treated with the compound] affects triethanolamine metabolic process] which results in decreased abundance of triethanolamine, in Heart (PMID 38796086)
- [Selenium deficiency co-treated with the compound] affects uracil metabolic process, in Heart (PMID 38796086)
- [[Selenium deficiency co-treated with the compound] affects uracil metabolic process] which results in decreased abundance of Uracil, in Heart (PMID 38796086)
- [Selenium deficiency co-treated with the compound] affects vitamin E metabolic process, in Heart (PMID 38796086)
- [[Selenium deficiency co-treated with the compound] affects vitamin E metabolic process] which results in increased abundance of alpha-Tocopherol, in Heart (PMID 38796086)

Compound: T-2 Toxin (MeSH D013605)
